spermine biosynthesis II

Organism: Mus musculus
Source: MouseCyc (gene list; steps from MetaCyc)

Identifier: ORNSPNANA-PWY

Genes (9): Odc1, Oaz3, Oaz2, Oaz1, Azin1, Azin2, D12Nds11, Srm, Sms
